tetrabromobisphenol A
Aves, Comparative Toxicogenomics Database, MeSH C020806

Interactions in context:
- tetrabromobisphenol A binds to and results in increased activity of THRA protein (PMID 17532181)
- tetrabromobisphenol A inhibits the reaction [Triiodothyronine binds to and results in increased activity of THRA protein] (PMID 17532181)
